Reaction: Demethylcitalopram = Didemethylcitalopram
Not balanced or not checked.

The same reaction in each source database:
- KEGG: Demethylcitalopram <=> Didemethylcitalopram
- ModelSEED: Demethylcitalopram = Didemethylcitalopram

Names: R08345; unspecific monooxygenase
EC numbers: 1.14.14.1 (unspecific monooxygenase)
Source identifiers: KEGG R08345, ModelSEED rxn11872
MetaNetX MNXR111896
